# BSCL2
Organism: Homo sapiens
Identifier: Q96G97
Protein name: Seipin

Regulation collected from pathway and interaction resources:
1. FOXP3 (Forkhead box protein P3) regulates transcription of BSCL2 [HTRIdb; PMID 20554955]
2. Binding partners, no direction known: SMIM3 [HPRD, IntAct; PMID 16189514, 25416956]; TMEM19 [HPRD, IntAct, SPIKE; PMID 16189514, 25416956, 31515488]; USE1 [HPRD, SPIKE; PMID 16189514]

Intercellular roles and location: intracellular, transmembrane